EC 3.2.1.91: cellulose 1,4-beta-cellobiosidase (non-reducing end) (BRENDA) (part 4 of 9)
Reaction: Hydrolysis of (1->4)-beta-D-glucosidic linkages in cellulose and cellotetraose, releasing cellobiose from the non-reducing ends of the chains

Metals and ions:
- enzyme activity is not stimulated by Ba2+, Mg2+, Mn2+, Zn2+, Ca2+, Ni2+, or Co2+ (each at 1 mM); Fomitopsis pinicola [Shin 2010]
- not activated by Mg2+ and Li+; Neocallimastix patriciarum [Wang 2013]
- the enzyme does not require a metal cofactor; Streptomyces coelicolor [Lee 2018]
- Ba2+ (120% activity at 1 mM); Neocallimastix patriciarum [Wang 2013]
- Ca2+ (107.14% activity at 5 mM); Trichoderma virens [Wahab 2019]
- Ca2+ (121% activity at 1 mM); Neocallimastix patriciarum [Wang 2013]
- Ca2+ (2.45 mol bound by one pair of immunoglobulin-like module and catalytic module in the wild-type enzyme, the metal content is similar in the mutant enzymes, overview); Acetivibrio thermocellus [Kataeva 2004]
- Ca2+ (about 159% activity at 5 mM); Streptomyces coelicolor [Lee 2018]
- Ca2+ (bound by all enzyme domains, except for the immunoglobulin-like module); Acetivibrio thermocellus [Kataeva 2005]
- Ca2+ (contains Ca2+); Acetivibrio thermocellus [Brunecky 2012]
- Ca2+ (one mol of calcium per each domain); Acetivibrio thermocellus [Kataeva 2002]
- Ca2+ (required for maximal activity); Ruminococcus flavefaciens [Gardner 1987]
- Ca2+ (the addition of CaCl2 enhances enzyme activity by 159%); Streptomyces coelicolor [Lee 2018]
- Co2+ (146% activity at 1 mM); Neocallimastix patriciarum [Wang 2013]
- Co2+ (activates); Cellulomonas uda, Aspergillus niger [Nakamura 1988, Singh 1990]
- Cu2+ (127% activity at 1 mM); Neocallimastix patriciarum [Wang 2013]
- Fe2+ (117% activity at 1 mM); Neocallimastix patriciarum [Wang 2013]
- Fe3+ (138% activity at 1 mM); Neocallimastix patriciarum [Wang 2013]
- Mg2+ (activates); Niallia circulans [Kim 1995]
- Mg2+ (hexa-co-ordinate); Humicola insolens [Varrot 1999]
- Mn2+ (113.88% activity at 5 mM); Trichoderma virens [Wahab 2019]
- Mn2+ (116% activity at 1 mM); Neocallimastix patriciarum [Wang 2013]
- Mn2+ (activates); Cellulomonas uda, Aspergillus niger [Nakamura 1988, Singh 1990]
- NaCl (enzyme is active in salt concentrations up to 5 M NaCl. The tolerances to heat, alkali and ionic liquids are salt-dependent. At 37°C, the optimal salt concentration is 0.25 M NaCl, at 80°C, the optimal salt concentration is 5 M NaCl); Halorhabdus utahensis [Zhang 2011]
- Zn2+ (115% activity at 1 mM); Neocallimastix patriciarum [Wang 2013]

Activators (+):
- enzyme domain GH5 activity on avicel and corn stover is enhanced upon pretreatment with 1-ethyl-3-methylimidazolium acetate, and activity is further improved when the CBM3 domain was fused to GH5; Caldicellulosiruptor saccharolyticus [Park 2011]
- 2-mercaptoethanol (136.5% activity at 0.5 mM); Talaromyces purpureogenus [Lee 2011]
- isopropyl beta-D-1-thiogalactopyranoside (inducer); Coprinopsis cinerea [Kurakata 2009]
- Tween 80 (110.12% activity at 1% (v/v)); Trichoderma virens [Wahab 2019]

Inhibitors (-):
- EDTA (5 mM) does not affect the enzyme activity; the addition of EDTA (5 mM) does not affect enzyme activity; Streptomyces coelicolor [Lee 2018]
- cellobiose concentrations up to 30 mM do not inhibit cellobiohydrolase activity; Teredinibacter turnerae [Ekborg 2007]
- manno-oligosaccharides, MOS, are competitive inhibitors ofthe CBHI. The negative effects of mannan and manno-oligosaccharides (MOS) on the hydrolytic action of cellulases indicates that the inhibitory effect is at least partly attributed to the inhibition of Ta Cel7A (CBHI), but not on beta-glucosidase; Thermoascus aurantiacus [Xin 2015]
- no inhibition at 1 mM: EDTA, citrate, o-phenanthroline, 8-hydroxyquinoline. Iodoacetate, N-ethylmaleimide, and 4-hydroxymercuribenzoate hardly affected the reaction at up to 1 mM final inhibitor concentration. Glucose has no effect up to 10 mM; Thermothelomyces thermophilus [Fracheboud 1989]
- the enzyme is neither inhibited nor activated by EDTA at concentrations ranging from 1 to 10 mM; Fomitopsis pinicola [Shin 2010]
- xylan and xylooligosaccharides (XOS) play a key role in inhibition of cellobiohydrolases of glycoside hydrolase family 7. Analysis of the binding mode at the entrance of the substrate-binding tunnel of the enzyme, in which each xylose residue is shifted about 2.4 A towards the catalytic center compared with binding of cello-oligosaccharides. Partial occupancy of two consecutive xylose residues at subsites -2 and -1 suggests an alternative binding mode for XOS in the vicinity of the catalytic center. The -1 xylosyl unit exhibits an open aldehyde conformation in one of the structures and a ring-closed pyranoside in another complex. Complementary inhibition studies with 4-nitrophenyl lactoside as substrate indicate mixed inhibition rather than pure competitive inhibition. Inhibitor binding structure analysis with wild-type and mutant Cel7A enzymes, detailed overview. No inhibition by xylose; Trichoderma reesei [Momeni 2015]
- 1,10-phenanthroline; Ruminococcus flavefaciens [Gardner 1987]
- Ag+ (1 mM, slight inhibition); Thermothelomyces thermophilus [Fracheboud 1989]
- Ag+ (9% residual activity at 1 mM); Neocallimastix patriciarum [Wang 2013]
- Ag+ (slight); Thermothelomyces heterothallicus [Fracheboud 1989]
- cellobiose; Thermothelomyces heterothallicus, Thermothelomyces thermophilus, Fusarium oxysporum, Ruminococcus flavefaciens, Thermotoga sp. [Fracheboud 1989, Mishra 1983, Gardner 1987, Ruttersmith 1991]
- cellobiose (CBH I); Trichoderma reesei [Witte 1990]
- cellobiose (competitive); Rasamsonia emersonii [Tuohy 2002]
- cellobiose (competitive inhibition); Fomitopsis pinicola [Shin 2010]
- cellobiose (competitive inhibitor); Trichoderma virens [Wahab 2019]
- cellobiose (competitive inhibitor with 4-nitrophenyl lactoside as substrate); Trichoderma reesei [von Ossowski 2003]
- cellobiose (presence of cellobiose dehydrogenase relieves inhibition); Phanerodontia chrysosporium [Igarashi 1998]
- cellobiose (product inhibition by cellobiose); Caldicellulosiruptor saccharolyticus [Park 2011]
- cellobiose (the enzyme shows decreased hydrolysis of SR-C6 as the cellobiose concentration increases in the reaction mixture); Pyricularia oryzae [Takahashi 2010]
- Co2+ (33.7% inhibition at 1 mM); Talaromyces purpureogenus [Lee 2011]
- Co2+ (75.74% residual activity at 5 mM); Trichoderma virens [Wahab 2019]
- Co2+ (about 40% residual activity at 5 mM; the addition of 5 mM CoCl2 inhibits enzyme activity by 59%); Streptomyces coelicolor [Lee 2018]
- Cu2+; Acetivibrio thermocellus [Singh 1993]
- Cu2+ (1 mM, slight inhibition); Thermothelomyces thermophilus [Fracheboud 1989]
- Cu2+ (67.43% residual activity at 5 mM); Trichoderma virens [Wahab 2019]
- Cu2+ (about 80% residual activity at 5 mM; the addition of 5 mM CuCl2 inhibits enzyme activity by 21%); Streptomyces coelicolor [Lee 2018]
- Cu2+ (slight); Thermothelomyces heterothallicus [Fracheboud 1989]
- D-glucose (non-competitive inhibitor); Trichoderma virens [Wahab 2019]
- D-xylose; Fusarium oxysporum [Mishra 1983]
- EDTA; Thermotoga petrophila [Haq 2018]
- EDTA (24.6% inhibition at 1 mM); Talaromyces purpureogenus [Lee 2011]
- EDTA (98.9% residual activity at 5 mM); Trichoderma virens [Wahab 2019]
- EDTA (slight); Ruminococcus flavefaciens, Aspergillus niger [Gardner 1987, Singh 1990]
- EGTA; Ruminococcus flavefaciens [Gardner 1987]
- ethanol; Acetivibrio thermocellus [Singh 1993]
- Fe2+; Thermotoga petrophila [Haq 2018]
- Fe2+ (complete inhibition at 1 mM); Talaromyces purpureogenus [Lee 2011]
- Fe3+; Thermothelomyces heterothallicus, Acetivibrio thermocellus [Fracheboud 1989, Singh 1993]
- Fe3+ (0.5 mM, 50% inhibition); Thermothelomyces thermophilus [Fracheboud 1989]
- Hg2+; Thermothelomyces heterothallicus, Acetivibrio thermocellus, Aspergillus niger, Thermotoga petrophila [Fracheboud 1989, Singh 1993, Singh 1990, Haq 2018]
- Hg2+ (1 mM, extremely inhibitory); Thermothelomyces thermophilus [Fracheboud 1989]
- Hg2+ (4% residual activity at 1 mM, complete inhibition at 10 mM); Neocallimastix patriciarum [Wang 2013]
- Hg2+ (60% inhibition at 1 mM); Fomitopsis pinicola [Shin 2010]
- Hg2+ (complete inhibition at 1 mM); Talaromyces purpureogenus [Lee 2011]
- K+ (90.66% residual activity at 5 mM); Trichoderma virens [Wahab 2019]
- kanamycin; Aspergillus niger [Singh 1990]
- lactose; Thermothelomyces heterothallicus, Thermothelomyces thermophilus [Fracheboud 1989]
- lactose (only minimal effects); Rasamsonia emersonii [Tuohy 2002]
- Mannan; Thermoascus aurantiacus [Xin 2015]
- mannobiose (strong inhibition, effect on enzyme kinetics, overview); Thermoascus aurantiacus [Xin 2015]
- Mannotetraose (effect on enzyme kinetics, overview); Thermoascus aurantiacus [Xin 2015]
- Mannotriose (effect on enzyme kinetics, overview); Thermoascus aurantiacus [Xin 2015]
- Mg2+ (68.12% residual activity at 5 mM); Trichoderma virens [Wahab 2019]
- Mn2+ (about 30% residual activity at 5 mM; the addition of 5 mM MnCl2 inhibits enzyme activity by 64%); Streptomyces coelicolor [Lee 2018]
- N-bromosuccinimide; Thermothelomyces heterothallicus, Athelia rolfsii [Fracheboud 1989, Sadana 1988]
- N-bromsuccinimide; Thermothelomyces thermophilus [Fracheboud 1989]
- N-ethylmaleimide (30% inhibition at 10 mM); Fomitopsis pinicola [Shin 2010]
- Na+ (96.61% residual activity at 5 mM); Trichoderma virens [Wahab 2019]
- neomycin; Aspergillus niger [Singh 1990]
- Ni2+ (70.55% residual activity at 5 mM); Trichoderma virens [Wahab 2019]
- Pb2+; Aspergillus niger, Thermotoga petrophila [Singh 1990, Haq 2018]
- Pb2+ (1 mM, slight inhibition); Thermothelomyces thermophilus [Fracheboud 1989]
- Pb2+ (slight); Thermothelomyces heterothallicus [Fracheboud 1989]
- PCMB; Aspergillus niger [Singh 1990]
- SDS; Acetivibrio thermocellus [Singh 1993]
- SDS (25.31% residual activity at 1% (w/v)); Trichoderma virens [Wahab 2019]
- suramin (slight); Aspergillus niger [Singh 1990]
- Urea; Fusarium oxysporum [Mishra 1983]
- viomycin; Aspergillus niger [Singh 1990]
- xylan (both soluble and insoluble xylans inhibit the activities of CBHI); Thermoascus aurantiacus [Xin 2015]
- xylan (from birchwood); Trichoderma reesei [Momeni 2015]
- xylo-oligosaccharides (XOS, competitive inhibitors of CBHI from Thermoascus aurantiacus); Thermoascus aurantiacus [Xin 2015]
- xylobiose (mixed-type inhibition); Trichoderma reesei [Momeni 2015]
- xylopentaose (mixed-type inhibition); Trichoderma reesei [Momeni 2015]
- xylotriose (mixed-type inhibition); Trichoderma reesei [Momeni 2015]
- Zn2+; Acetivibrio thermocellus [Singh 1993]
- Zn2+ (21.2% inhibition at 1 mM); Talaromyces purpureogenus [Lee 2011]
- Zn2+ (91.5% residual activity at 5 mM); Trichoderma virens [Wahab 2019]

Ki:
- Michaelis-Menten kinetics indicating mixed-type inhibition; Trichoderma reesei [Momeni 2015]
- inhibition kinetics; Thermoascus aurantiacus [Xin 2015]
- 0.16 mM for cellobiose (pH 5.0, 50°C); Rasamsonia emersonii [Tuohy 2002]
- 0.7 mM for cellobiose (pH 5.0, 30°C); Thermothelomyces thermophilus [Fracheboud 1989]
- 1.5 mM for lactose (pH 5.0, 30°C); Thermothelomyces thermophilus [Fracheboud 1989]
- 14 mM for xylopentaose (pH 5.0, 37°C, inhibition of recombinant wild-type enzyme); Trichoderma reesei [Momeni 2015]
- 14.8 mM for cellobiose (at pH 5.0, 50°C); Fomitopsis pinicola [Shin 2010]
- 22 mM for cellobiose (pH 5, 30°C, Y247F mutant); Trichoderma reesei [von Ossowski 2003]
- 24 mM for cellobiose (pH 5, 30°C, wild-type enzyme); Trichoderma reesei [von Ossowski 2003]
- 24.61 mM for D-glucose (at pH 4.0 and 60°C); Trichoderma virens [Wahab 2019]
- 29 mM for xylotriose (pH 5.0, 37°C, inhibition of recombinant wild-type enzyme); Trichoderma reesei [Momeni 2015]
- 300 mM for cellobiose (pH 5, 30°C, DELTAG245-Y252 mutant); Trichoderma reesei [von Ossowski 2003]
- 8.65 mM for cellobiose (at pH 4.0 and 60°C); Trichoderma virens [Wahab 2019]
- 9.7 mM for xylobiose (pH 5.0, 37°C, inhibition of recombinant wild-type enzyme); Trichoderma reesei [Momeni 2015]

IC50:
- 30 mM for cellobiose (domain GH5, in 50 mM MES buffer at pH 5.5 and 80°C); Caldicellulosiruptor saccharolyticus [Park 2011]

KM:
- H3PO4-swollen cellulose: 0.0067 mM; Talaromyces funiculosus [Wood 1980]
- Michaelis-Menten kinetics; Trichoderma reesei [Momeni 2015]
- active-site titration kinetics of Cel7A, i.e. burst kinetics, for quantitation of the progressivity of the enzyme, overview; Trichoderma reesei [Kipper 2005]
- cellulose: 1.0 mg/ml; Fusarium oxysporum [Mishra 1983]
- 0.0015 mM for 2,4-dinitrophenyl cellobiose (pH 5.5, 50°C, recombinant mutant D274A); Thermobifida fusca [Vuong 2009b]
- 0.0023 mM for 2,4-dinitrophenyl cellobiose (pH 5.5, 50°C, recombinant wild-type enzyme); Thermobifida fusca [Vuong 2009b]
- 0.0065 mM for 2,4-dinitrophenyl cellobiose (pH 5.5, 50°C, recombinant mutant D226A); Thermobifida fusca [Vuong 2009b]
- 0.022 mM for beta-cellobiosyl fluoride (pH 5, 20°C); Humicola insolens [Becker 2000]
- 0.04 mM for 4-nitrophenyl lactoside (pH 5, 30°C, Y247F mutant); Trichoderma reesei [von Ossowski 2003]
- 0.041 mM for 4-nitrophenyl lactoside (pH 5, 30°C, wild-type enzyme); Trichoderma reesei [von Ossowski 2003]
- 0.044 mM for 2,4-dinitrophenyl cellobiose (pH 5.5, 50°C, recombinant mutant S232A); Thermobifida fusca [Vuong 2009b]
- 0.1 mM for p-nitrophenyl-beta-D-cellobioside; Fibrobacter succinogenes [Huang 1988a]
- 0.15 mM for beta-cellobiosyl fluoride (pH 5, 20°C); Trichoderma reesei [Becker 2000]
- 0.161 mM for 2,4-dinitrophenyl cellobiose (pH 5.5, 50°C, recombinant mutant Y220A); Thermobifida fusca [Vuong 2009b]
- 0.21 mM for p-nitrophenyl-beta-D-cellobioside (extracellular); Fibrobacter succinogenes [Huang 1988b]
- 0.214 mM for 2,4-dinitrophenyl cellobiose (pH 5.5, 50°C, recombinant mutant D497A); Thermobifida fusca [Vuong 2009b]
- 0.27 mM for p-nitrophenyl-beta-D-cellobioside (periplasmic); Fibrobacter succinogenes [Huang 1988b]
- 0.384 mM for p-nitrophenyl-beta-D-cellobioside; Phanerodontia chrysosporium [Igarashi 1998]
- 0.4 mM for p-nitrophenyl-beta-D-cellobioside; Fibrobacter succinogenes [Huang 1987]
- 0.42 mM for 4-nitrophenyl-beta-D-cellobioside (pH 6, 60°C); Acetivibrio thermocellus [Bhat 2001]
- 0.44 mM for 4-nitrophenyl lactoside (pH 5, 30°C, D241C/D249C mutant); Trichoderma reesei [von Ossowski 2003]
- 0.6 mM for 4-nitrophenyl beta-D-cellobioside (wild-type Cex); Cellulomonas fimi [Duncan 2005]
- 0.67 mM for 4-nitrophenyl beta-D-cellobioside (pH 5.0, 50°C); Thermoascus aurantiacus [Xin 2015]
- 0.77 mM for alpha-cellobiosyl fluoride (pH 5, 20°C); Humicola insolens [Becker 2000]
- 0.83 mM for 2-chloronitrophenyl-beta-D-lactoside (pH 6, 60°C); Acetivibrio thermocellus [Bhat 2001]
- 1.1 mM for 4-nitrophenyl beta-D-cellobioside (at pH 5.0, 60°C); Talaromyces purpureogenus [Lee 2011]
- 1.1 mM for 4-nitrophenyl beta-D-cellobioside (recombinant Cex-RsaA fusion mutant); Cellulomonas fimi [Duncan 2005]
- 1.3 mM for cellopentaose (pH 5, 27°C, wild-type enzyme); Trichoderma reesei [Koivula 2002]
- 1.4 mM for cellopentaose (pH 5, 27°C, D175A mutant); Trichoderma reesei [Koivula 2002]
- 1.6 mM for 4-nitrophenyl lactoside (pH 5.0, 37°C, recombinant wild-type enzyme); Trichoderma reesei [Momeni 2015]
- 1.8 mM for 4-nitrophenyl lactoside (pH 5, 30°C, DELTAG245-Y252 mutant); Trichoderma reesei [von Ossowski 2003]
- 1.88 mM for 4-nitrophenyl beta-D-cellobioside (at pH 4.0 and 60°C); Trichoderma virens [Wahab 2019]
- 14 mM for cellohexaose (pH 5, 27°C, wild-type enzyme); Trichoderma reesei [Koivula 2002]
- 17 mM for cellotriose (pH 5, 27°C, wild-type enzyme); Trichoderma reesei [Koivula 2002]
- 2.1 mM for 4-nitrophenyl beta-D-cellobioside (in 100 mM sodium acetate buffer (pH 5.0) at 50°C); Fomitopsis pinicola [Shin 2010]
- 2.2 mM for 4-nitrophenyl beta-D-cellobioside (domain GH5, at pH 5.5 and 80°C,); Caldicellulosiruptor saccharolyticus [Park 2011]
- 2.35 mM for alpha-cellobiosyl fluoride (pH 5, 20°C); Trichoderma reesei [Becker 2000]
- 2.4 mM for 4-nitrophenyl beta-D-cellobioside (domain construct CBM3-GH5, at pH 5.5 and 80°C,); Caldicellulosiruptor saccharolyticus [Park 2011]
- 2.6 mM for cellotetraose (pH 5, 27°C, wild-type enzyme); Trichoderma reesei [Koivula 2002]
- 2.7 mM for cellotetraose (at pH 5.0 and 50°C); Streptomyces coelicolor [Lee 2018]
- 3 mM for 4-nitrophenyl beta-D-lactoside (pH 5.0, 30°C); Thermothelomyces thermophilus [Fracheboud 1989]
- 3 mM for p-Nitrophenyl-lactoside; Thermothelomyces heterothallicus [Fracheboud 1989]
- 3.08 mM for p-nitrophenyl-beta-D-cellobioside; Ruminococcus flavefaciens [Gardner 1987]
- 4 mM for cellotetraose (pH 5, 27°C, D175A mutant); Trichoderma reesei [Koivula 2002]
- 4.5 mM for 2-chloro-4-nitrophenyl-beta-D-cellotrioside (pH 5, 50°C); Rasamsonia emersonii [Tuohy 2002]
- 4.6 mM for 4-nitrophenyl beta-D-cellobioside (pH and temperature not specified in the publication); Thermotoga petrophila [Haq 2018]
- for Barley beta-glucan (Km value 2.18 mg/ml, 105-residue N-terminal truncation mutant, pH 6.0, 45°C); Orpinomyces sp. [Chen 2014]
- for Barley beta-glucan (Km value 3.03 mg/ml, 17-residue N-terminal truncation mutant, pH 6.0, 45°C); Orpinomyces sp. [Chen 2014]

kcat:
- 0.0001 s-1 for 2,4-dinitrophenyl cellobiose (pH 5.5, 50°C, recombinant mutant D497A); Thermobifida fusca [Vuong 2009b]
- 0.00022 s-1 for Beta-D-glucan (mutant enzyme W315R, at pH 5.0 and 70°C); Thermochaetoides thermophila [Han 2018b]
- 0.0003 s-1 for cellotriose (pH 5, 27°C, D175A mutant); Trichoderma reesei [Koivula 2002]
- 0.00047 s-1 for Beta-D-glucan (mutant enzyme W221R, at pH 5.0 and 70°C); Thermochaetoides thermophila [Han 2018b]
- 0.0005 s-1 for 2,4-dinitrophenyl cellobiose (pH 5.5, 50°C, recombinant mutant S232A); Thermobifida fusca [Vuong 2009b]
- 0.00054 s-1 for Beta-D-glucan (wild type enzyme, at pH 5.0 and 70°C); Thermochaetoides thermophila [Han 2018b]
- 0.00073 s-1 for Beta-D-glucan (mutant enzyme S131W, at pH 5.0 and 70°C); Thermochaetoides thermophila [Han 2018b]
- 0.00118 s-1 for Beta-D-glucan (mutant enzyme Y119F, at pH 5.0 and 70°C); Thermochaetoides thermophila [Han 2018b]
- 0.0013 s-1 for cellotetraose (pH 5, 27°C, D175A mutant); Trichoderma reesei [Koivula 2002]
- 0.0015 s-1 for 2,4-dinitrophenyl cellobiose (pH 5.5, 50°C, recombinant mutant Y220A); Thermobifida fusca [Vuong 2009b]
- 0.0018 s-1 for 2,4-dinitrophenyl cellobiose (pH 5.5, 50°C, recombinant mutant D226A); Thermobifida fusca [Vuong 2009b]
- 0.01 s-1 for alpha-cellobiosyl fluoride (pH 5, 20°C); Humicola insolens [Becker 2000]
- 0.02 s-1 for cellohexaose (pH 5, 27°C, D175A mutant); Trichoderma reesei [Koivula 2002]
- 0.025 s-1 for cellopentaose (pH 5, 27°C, D175A mutant); Trichoderma reesei [Koivula 2002]
- 0.038 s-1 for 2,4-dinitrophenyl cellobiose (pH 5.5, 50°C, recombinant mutant D274A); Thermobifida fusca [Vuong 2009b]
- 0.057 s-1 for 2,4-dinitrophenyl cellobiose (pH 5.5, 50°C, recombinant wild-type enzyme); Thermobifida fusca [Vuong 2009b]
- 0.06 s-1 for cellotriose (pH 5, 27°C, wild-type enzyme); Trichoderma reesei [Koivula 2002]
- 0.061 s-1 for 4-nitrophenyl lactoside (pH 5, 30°C, Y247F mutant); Trichoderma reesei [von Ossowski 2003]
- 0.071 s-1 for beta-cellobiosyl fluoride (pH 5, 20°C); Humicola insolens [Becker 2000]
- 0.08 s-1 for 4-nitrophenyl beta-D-cellobioside (recombinant Cex-RsaA fusion mutant); Cellulomonas fimi [Duncan 2005]
- 0.093 s-1 for 4-nitrophenyl lactoside (pH 5, 30°C, wild-type enzyme); Trichoderma reesei [von Ossowski 2003]
- 0.19 s-1 for 4-nitrophenyl lactoside (pH 5, 30°C, DELTAG245-Y252 mutant); Trichoderma reesei [von Ossowski 2003]
- 0.5 s-1 for cellotetraose (pH 5, 27°C, wild-type enzyme); Trichoderma reesei [von Ossowski 2003]
- 0.54 s-1 for alpha-cellobiosyl fluoride (pH 5, 20°C); Trichoderma reesei [Becker 2000]
- 0.58 s-1 for cellotetraose (pH 5, 27°C, Y247F mutant and D241C/D249C mutant); Trichoderma reesei [von Ossowski 2003]
- 0.82 s-1 for 4-nitrophenyl lactoside (pH 5, 30°C, D241C/D249C mutant); Trichoderma reesei [von Ossowski 2003]
- 0.83 s-1 for cellotetraose (pH 5, 27°C, DELTAG245-Y252 mutant); Trichoderma reesei [von Ossowski 2003]
- 1.1 s-1 for cellopentaose (pH 5, 27°C, wild-type enzyme); Trichoderma reesei [Koivula 2002]
- 13.3 s-1 for cellotetraose (at pH 5.0 and 50°C); Streptomyces coelicolor [Lee 2018]
- 14 s-1 for cellohexaose (pH 5, 27°C, wild-type enzyme); Trichoderma reesei [Koivula 2002]
- 15.8 s-1 for 4-nitrophenyl beta-D-cellobioside (wild-type Cex); Cellulomonas fimi [Duncan 2005]
- 2952 s-1 for 4-nitrophenyl-beta-D-cellobioside (pH 6, 60°C); Acetivibrio thermocellus [Bhat 2001]
- 4 s-1 for beta-cellobiosyl fluoride (pH 5, 20°C); Trichoderma reesei [Becker 2000]
- 4.1 s-1 for cellotetraose (pH 5, 27°C, wild-type enzyme); Trichoderma reesei [Koivula 2002]
- 4223 s-1 for Barley beta-glucan (105-residue N-terminal truncation mutant, pH 6.0, 45°C); Orpinomyces sp. [Chen 2014]
- 4402 s-1 for Barley beta-glucan (17-residue N-terminal truncation mutant, pH 6.0, 45°C); Orpinomyces sp. [Chen 2014]
- 8.9 s-1 for 2-chloro-4-nitrophenyl-beta-D-cellotrioside (pH 5.0, 50°C); Rasamsonia emersonii [Tuohy 2002]
- 9108 s-1 for 2-chloronitrophenyl-beta-D-lactoside (pH 6, 60°C); Acetivibrio thermocellus [Bhat 2001]

kcat/KM:
- 15.8 mM-1 s-1 for 4-nitrophenyl beta-D-cellobioside (in 100 mM sodium acetate buffer (pH 5.0) at 50°C); Fomitopsis pinicola [Shin 2010]
- 56800 mM-1 s-1 for 4-nitrophenyl beta-D-cellobioside (at pH 4.0 and 60°C); Trichoderma virens [Wahab 2019]
- for Barley beta-glucan (Km value is 2.18 mg/ml, pH 6.0, 45°C, 17-residue N-terminal truncation mutant); Orpinomyces sp. [Chen 2014]

Specific activity:
- cellulose substrate type specificity of wild-type and mutant enzymes, overview; Thermobifida fusca [Vuong 2009b]
- wild-type, 13.0 microg glucose reducing sugar equivalent per microg enzyme and min, chimera HJPlus, 10.0 microg glucose reducing sugar equivalent per microg enzyme and min, pH 4.8, 50°C; Trichoderma reesei [Heinzelman 2009b]
- wild-type, 13.0 microg glucose reducing sugar equivalent per microg enzyme and min, chimera HJPlus, 5.0 microg glucose reducing sugar equivalent per microg enzyme and min, pH 4.8, 50°C; Thermochaetoides thermophila [Heinzelman 2009b]
- wild-type, 4.0 microg glucose reducing sugar equivalent per microg enzyme and min, chimera HJPlus, 10.0 microg glucose reducing sugar equivalent per microg enzyme and min, pH 4.8, 50°C; Humicola insolens [Heinzelman 2009b]
- 0.037 µmol/min/mg; Thermoclostridium stercorarium [Bronnenmeier 1991]
- 0.0571 µmol/min/mg; Cellulomonas uda [Nakamura 1988]
- 0.32 µmol/min/mg; Thermothelomyces heterothallicus [Fracheboud 1989]
- 0.32 µmol/min/mg (pH 5.0, 30°C, substrate: 4-nitrophenyl beta-D-lactoside); Thermothelomyces thermophilus [Fracheboud 1989]
- 0.51 µmol/min/mg (crude enzyme, at pH 4.0 and 60°C); Trichoderma virens [Wahab 2019]
- 1.1 µmol/min/mg (after 23.1fold purification, at pH 6.0 and 37°C for 15 min using avicel as substrate); Neocallimastix patriciarum [Wang 2013]
- 1.4 µmol/min/mg (cellulose); Acetivibrio thermocellus [Singh 1993]
- 1.6 µmol/min/mg (purified recombinant enzyme, substrate 4-methylumbelliferyl beta-D-lactoside); Phanerodontia chrysosporium [Howard 2005b]
- 1.72 µmol/min/mg (purified recombinant enzyme from Pichia pastoris, pH 5.0, 50°C); Trichoderma reesei [Boonvitthya 2013]
- 1.8 µmol/min/mg (xylan); Acetivibrio thermocellus [Singh 1993]
- 10.8 µmol/min/mg (after4.2fold purification, pH 5.0, 60°C); Talaromyces purpureogenus [Lee 2011]
- 108 µmol/min/mg (after 23.1fold purification, at pH 6.0 and 37°C for 15 min using carboxymethyl cellulose as substrate); Neocallimastix patriciarum [Wang 2013]
- 11.93 µmol/min/mg; Fibrobacter succinogenes [Huang 1988a]
- 14.26 µmol/min/mg; Niallia circulans [Kim 1995]
- 16.5 µmol/min/mg (substrate avicel, pH 5, 50°C); Rasamsonia emersonii [Tuohy 2002]
- 18 µmol/min/mg (p-nitrophenyl lactose); Acetivibrio thermocellus [Singh 1993]
- 18.7 µmol/min/mg (p-nitrophenyl-beta-D-cellobioside); Acetivibrio thermocellus [Singh 1993]
- 18.8 µmol/min/mg (carboxymethyl cellulose); Acetivibrio thermocellus [Singh 1993]
- 1809 µmol/min/mg (after 23.1fold purification, at pH 6.0 and 37°C for 15 min using barley beta-glucan as substrate); Neocallimastix patriciarum [Wang 2013]
- 2.1 µmol/min/mg (avicel); Acetivibrio thermocellus [Singh 1993]
- 2.15 µmol/min/mg (purified recombinant enzyme, substrate 4-methylumbelliferyl beta-D-cellobioside); Phanerodontia chrysosporium [Howard 2005b]
- 2.4 µmol/min/mg (purified recombinant enzyme from Yarrowia lipolytica, pH 5.0, 50°C); Trichoderma reesei [Boonvitthya 2013]
- 2.6 µmol/min/mg (crude enzyme, pH 5.0, 60°C); Talaromyces purpureogenus [Lee 2011]
- 2.9 µmol/min/mg; Aspergillus niger [Singh 1990]
- 20.3 µmol/min/mg (substrate acid-swollen avicel, 17-residue N-terminal truncation mutant, pH 6.0, 45°C); Orpinomyces sp. [Chen 2014]
- 20.9 µmol/min/mg (native Ex-1, substrate Avicel); Irpex lacteus [Toda 2005]
- 23.9 µmol/min/mg (deglycosylated recombinant Ex-1, substrate Avicel); Irpex lacteus [Toda 2005]
- 24.6 µmol/min/mg (lichenan); Acetivibrio thermocellus [Singh 1993]
- 25 µmol/min/mg (deglycosylated recombinant Ex-1, substrate carboxymethyl cellulose); Irpex lacteus [Toda 2005]
- 26 µmol/min/mg (after 6.8fold purification, using 4-nitrophenyl beta-D-cellobioside as substrate, at pH 5.0, 50°C); Fomitopsis pinicola [Shin 2010]
- 26 µmol/min/mg (native Ex-1, substrate carboxymethyl cellulose); Irpex lacteus [Toda 2005]
- 26 µmol/min/mg (substrate 4-methylumbelliferyl beta-D-lactoppyranoside, pH 5.0, 50°C); Aspergillus nidulans [Gavlighi 2013]
- 26 µmol/min/mg (substrate carboxymethyl cellulose, 17-residue N-terminal truncation mutant, pH 6.0, 45°C); Orpinomyces sp. [Chen 2014]
- 3.3 µmol/min/mg (after 23.1fold purification, at pH 6.0 and 37°C for 15 min using phosphoric acid-swollen avicel as substrate); Neocallimastix patriciarum [Wang 2013]
- 317 µmol/min/mg (after 23.1fold purification, at pH 6.0 and 37°C for 15 min using lichenan as substrate); Neocallimastix patriciarum [Wang 2013]
- 4 µmol/min/mg (crude cell extract, using 4-nitrophenyl beta-D-cellobioside as substrate, at pH 5.0, 50°C); Fomitopsis pinicola [Shin 2010]
- 4.195 µmol/min/mg (after 8.22fold purification, at pH 4.0 and 60°C); Trichoderma virens [Wahab 2019]
- 4.9 µmol/min/mg; Thermotoga sp. [Ruttersmith 1991]
- 41 µmol/min/mg (substrate 4-methylumbelliferyl beta-D-cellobioside, pH 5.0, 50°C); Aspergillus nidulans [Gavlighi 2013]

References:
[Fracheboud 1989] Fracheboud, D.; Canevascini, G. Isolation, purification, and properties of the exocellulase from Sporotrichum (Chrysosporium) thermophile (1989), Enzyme Microb. Technol., 11, 220-229.
[Nakamura 1988] Nakamura, K.; Kitamura, K. Cellulases of Cellulomonas uda (1988), Methods Enzymol., 160, 211-216.
[Sadana 1988] Sadana, J.C.; Patil, R.V. 1,4-beta-D-Glucan cellobiohydrolase from Sclerotium rolfsii (1988), Methods Enzymol., 160, 307-314.
[Huang 1988a] Huang, L.; Forsberg, C.W.; Thomas, D.Y. Purification and characterization of a chloride-stimulated cellobiosidase from Bacteroides succinogenes S85 (1988), J. Bacteriol., 170, 2923-2932.
[Mishra 1983] Mishra, C.; Vaidya, M.; Rao, M.; Deshpande, V. Purification and properties of two exocellobiohydrolases from a cellulolytic culture of Fusarium lini (1983), Enzyme Microb. Technol., 5, 430-434.
[Wood 1980] Wood, T.M.; McCrae, S.I.; MacFarlane, C.C. The isolation, purification and properties of the cellobiohydrolase component of Penicillium funiculosum cellulase (1980), Biochem. J., 189, 51-56.
[Gardner 1987] Gardner, R.M.; Doerner, K.C.; White, B.A. Purification and characterization of an exo-beta-1,4-glucanase from Ruminococcus flavefaciens FD-1 (1987), J. Bacteriol., 169, 4581-4588.
[Huang 1987] Huang, L.; Forsberg, C.W. Isolation of cellodextrinase from Bacteroides succinogenes (1987), Appl. Environ. Microbiol., 53, 1034-1041.
[Huang 1988b] Huang, L.; Forsberg, C.W. Purification and comparison of the periplasmic and extracellular forms of the cellodextrinase from Bacteroides succinogenes (1988), Appl. Environ. Microbiol., 54, 1488-1493.
[Varrot 1999] Varrot, A.; Hastrup, S.; Schulein, M.; Davies, G.J. Crystal structure of the catalytic core domain of the family 6 cellobiohydrolase II, Cel6A, from Humicola insolens, at 1.92 A resolution (1999), Biochem. J., 337, 297-304.
[Witte 1990] Witte, K.; Heitz, H.J.; Wartenberg, A. Isolation and purification of isoenzymes of cellobiolhydrolase I and II of Trichoderma reesei using LPLC methods (1990), Acta Biotechnol., 10, 41-48.
[Igarashi 1998] Igarashi, K.; Samejima, M.; Eriksson, K.E.L. Cellobiose dehydrogenase enhances Phanerochaete chrysosporium cellobiohydrolase I activity by relieving product inhibition (1998), Eur. J. Biochem., 253, 101-106.
[Singh 1993] Singh, R.N.; Akimenko, V.K. Isolation of a cellobiohydrolase of Clostridium thermocellum capable of degrading natural crystalline substrates (1993), Biochem. Biophys. Res. Commun., 192, 1123-1130.
[Bronnenmeier 1991] Bronnenmeier, K.; Rucknagel, K.P.; Staudenbauer, W.L. Purification and properties of a novel type of exo-1,4-beta-glucanase (avicelase II) from the cellulolytic thermophile Clostridium stercorarium (1991), Eur. J. Biochem., 200, 379-385.
[Kim 1995] Kim, C.H.; Kim, D.S. Purification and specificity of a specific endo-beta-1,4-D-glucanase (avicelase II) resemling exo-cellobiohydrolase from Bacillus circulans (1995), Enzyme Microb. Technol., 17, 248-254.
[Singh 1990] Singh, A.; Agrawal, A.K.; Abidi, A.B.; Darmwal, N.S. Properties of exoglucanase from Aspergillus niger (1990), J. Gen. Appl. Microbiol., 36, 245-253.
[Ruttersmith 1991] Ruttersmith, L.D.; Daniel, R.M. Thermostable cellobiohydrolase from the thermophilic eubacterium Thermotoga sp. strain FjSS3-B.1. Purification and properties (1991), Biochem. J., 277, 887-890.
[Bhat 2001] Bhat, S.; Owen, E.; Bhat, M.K. Isolation and characterisation of a major cellobiohydrolase (S8) and a major endoglucanase (S11) subunit from the cellulosome of Clostridium thermocellum (2001), Anaerobe, 7, 171-179.
[Kataeva 2002] Kataeva, I.A.; Seidel, R.D., 3rd; Shah, A.; West, L.T.; Li, X.L.; Ljungdahl, L.G. The fibronectin type 3-like repeat from the Clostridium thermocellum cellobiohydrolase CbhA promotes hydrolysis of cellulose by modifying its surface (2002), Appl. Environ. Microbiol., 68, 4292-4300.
[Becker 2000] Becker, D.; Johnson, K.S.; Koivula, A.; Schulein, M.; Sinnott, M.L. Hydrolyses of alpha- and beta-cellobiosyl fluorides by Cel6A (cellobiohydrolase II) of Trichoderma reesei and Humicola insolens (2000), Biochem. J., 345, 315-319.
[Koivula 2002] Koivula, A.; Ruohonen, L.; Wohlfahrt, G.; Reinikainen, T.; Teeri, T.T.; Piens, K.; Claeyssens, M.; Weber, M.; Vasella, A.; Becker, D.; Sinnott, M.L.; Zou, J.Y.; Kleywegt, G.J.; Szardenings, M.; Stahlberg, J.; Jones, T.A. The active site of cellobiohydrolase Cel6A from Trichoderma reesei: the roles of aspartic acids D221 and D175 (2002), J. Am. Chem. Soc., 124, 10015-10024.
[von Ossowski 2003] von Ossowski, I.; Stahlberg, J.; Koivula, A.; Piens, K.; Becker, D.; Boer, H.; Harle, R.; Harris, M.; Divne, C.; Mahdi, S.; Zhao, Y.; Driguez, H.; Claeyssens, M.; Sinnott, M.L.; Teeri, T.T. Engineering the exo-loop of Trichoderma reesei cellobiohydrolase, Cel7A. A comparison with Phanerochaete chrysosporium Cel7D (2003), J. Mol. Biol., 333, 817-829.
[Howard 2005b] Howard, R.L. Refolding and characterization of a heterologous expressed Phanerochaete chrysosporium cellobiohydrolase (CBHl.2) (2005), Afr. J. Biotechnol., 4, 1185-1188.
[Duncan 2005] Duncan, G.; Tarling, C.A.; Bingle, W.H.; Nomellini, J.F.; Yamage, M.; Dorocicz, I.R.; Withers, S.G.; Smit, J. Evaluation of a new system for developing particulate enzymes based on the surface (S)-layer protein (RsaA) of Caulobacter crescentus: fusion with the beta-1,4-glycanase (Cex) from the cellulolytic bacterium Cellulomonas fimi yields a robust, catalytically active product (2005), Appl. Biochem. Biotechnol., 127, 95-110.
[Kipper 2005] Kipper, K.; Vaeljamaee, P.; Johansson, G. Processive action of cellobiohydrolase Cel7A from Trichoderma reesei is revealed as burst kinetics on fluorescent polymeric model substrates (2005), Biochem. J., 385, 527-535.
[Kataeva 2005] Kataeva, I.A.; Brewer, J.M.; Uversky, V.N.; Ljungdahl, L.G. Domain coupling in a multimodular cellobiohydrolase CbhA from Clostridium thermocellum (2005), FEBS Lett., 579, 4367-4373.
[Toda 2005] Toda, H.; Takada, S.; Amano, Y.; Kanda, T.; Okazaki, M.; Shimosaka, M. Expression of a cellobiohydrolase cDNA from the white rot fungus Irpex lacteus in Aspergillus oryzae (2005), J. Appl. Glycosci., 52, 23-26.
[Kataeva 2004] Kataeva, I.A.; Uversky, V.N.; Brewer, J.M.; Schubot, F.; Rose, J.P.; Wang, B.C.; Ljungdahl, L.G. Interactions between immunoglobulin-like and catalytic modules in Clostridium thermocellum cellulosomal cellobiohydrolase CbhA (2004), Protein Eng. Des. Sel., 17, 759-769.
[Ekborg 2007] Ekborg, N.A.; Morrill, W.; Burgoyne, A.M.; Li, L.; Distel, D.L. CelAB, a multifunctional cellulase encoded by Teredinibacter turnerae T7902T, a culturable symbiont isolated from the wood-boring marine bivalve Lyrodus pedicellatus (2007), Appl. Environ. Microbiol., 73, 7785-7788.
[Kurakata 2009] Kurakata, Y.; Tonozuka, T.; Liu, Y.; Kaneko, S.; Nishikawa, A.; Fukuda, K.; Yoshida, M. Heterologous expression, crystallization and preliminary X-ray characterization of CcCel6C, a glycoside hydrolase family 6 enzyme from the basidiomycete Coprinopsis cinerea (2009), Acta Crystallogr. Sect. F, 65, 140-143.
[Vuong 2009b] Vuong, T.V.; Wilson, D.B. The absence of an identifiable single catalytic base residue in Thermobifida fusca exocellulase Cel6B (2009), FEBS J., 276, 3837-3845.
[Lee 2011] Lee, K.M.; Joo, A.R.; Jeya, M.; Lee, K.M.; Moon, H.J.; Lee, J.K. Production and characterization of cellobiohydrolase from a novel strain of Penicillium purpurogenum KJS506 (2011), Appl. Biochem. Biotechnol., 163, 25-39.
[Takahashi 2010] Takahashi, M.; Takahashi, H.; Nakano, Y.; Konishi, T.; Terauchi, R.; Takeda, T. Characterization of a cellobiohydrolase (MoCel6A) produced by Magnaporthe oryzae (2010), Appl. Environ. Microbiol., 76, 6583-6590.
[Park 2011] Park, J.I.; Kent, M.S.; Datta, S.; Holmes, B.M.; Huang, Z.; Simmons, B.A.; Sale, K.L.; Sapra, R. Enzymatic hydrolysis of cellulose by the cellobiohydrolase domain of CelB from the hyperthermophilic bacterium Caldicellulosiruptor saccharolyticus (2011), Biores. Technol., 102, 5988-5994.
[Shin 2010] Shin, K.; Kim, Y.H.; Jeya, M.; Lee, J.K.; Kim, Y.S. Purification and characterization of a thermostable cellobiohydrolase from Fomitopsis pinicola (2010), J. Microbiol. Biotechnol., 20, 1681-1688.
[Brunecky 2012] Brunecky, R.; Alahuhta, M.; Bomble, Y.J.; Xu, Q.; Baker, J.O.; Ding, S.Y.; Himmel, M.E.; Lunin, V.V. Structure and function of the Clostridium thermocellum cellobiohydrolase A X1-module repeat: enhancement through stabilization of the CbhA complex (2012), Acta Crystallogr. Sect. D, 68, 292-299.
[Boonvitthya 2013] Boonvitthya, N.; Bozonnet, S.; Burapatana, V.; ODonohue, M.J.; Chulalaksananukul, W. Comparison of the heterologous expression of Trichoderma reesei endoglucanase II and cellobiohydrolase II in the yeasts Pichia pastoris and Yarrowia lipolytica (2013), Mol. Biotechnol., 54, 158-169.
[Wang 2013] Wang, H.C.; Chen, Y.C.; Huang, C.T.; Hseu, R.S. Cloning and characterization of a thermostable and pH-stable cellobiohydrolase from Neocallimastix patriciarum J11 (2013), Protein Expr. Purif., 90, 153-159.
[Chen 2014] Chen, Y.C.; Chen, W.T.; Liu, J.C.; Tsai, L.C.; Cheng, H.L. A highly active beta-glucanase from a new strain of rumen fungus Orpinomyces sp. Y102 exhibits cellobiohydrolase and cellotriohydrolase activities (2014), Biores. Technol., 170, 513-521.
[Zhang 2011] Zhang, T.; Datta, S.; Eichler, J.; Ivanova, N.; Axen, S.D.; Kerfeld, C.A.; Chen, F.; Kyrpides, N.; Hugenholtz, P.; Cheng,J.-F.; Sale, K.L.; Simmons, B.; Rubin, E. Identification of a haloalkaliphilic and thermostable cellulase with improved ionic liquid tolerance (2011), Green Chem., 13, 2083.
[Heinzelman 2009b] Heinzelman, P.; Snow, C.D.; Wu, I.; Nguyen, C.; Villalobos, A.; Govindarajan, S.; Minshull, J.; Arnold, F.H. A family of thermostable fungal cellulases created by structure-guided recombination (2009), Proc. Natl. Acad. Sci. USA, 106, 5610-5615.
[Lee 2018] Lee, C.R.; Chi, W.J.; Lim, J.H.; Dhakshnamoorthy, V.; Hong, S.K. Expression and characterization of the processive exo-beta-1,4-cellobiohydrolase SCO6546 from Streptomyces coelicolor A(3) (2018), J. Basic Microbiol., 58, 310-321 .
[Tuohy 2002] Tuohy, M.G.; Walsh, D.J.; Murray, P.G.; Claeyssens, M.; Cuffe, M.M.; Savage, A.V.; Coughlan, M.P. Kinetic parameters and mode of action of the cellobiohydrolases produced by Talaromyces emersonii (2002), Biochim. Biophys. Acta, 1596, 366-380 .
[Gavlighi 2013] Gavlighi, H.A.; Meyer, A.S.; Mikkelsen, J.D. Enhanced enzymatic cellulose degradation by cellobiohydrolases via product removal (2013), Biotechnol. Lett., 35, 205-212 .
[Han 2018b] Han, C.; Li, W.; Hua, C.; Sun, F.; Bi, P.; Wang, Q. Enhancement of catalytic activity and thermostability of a thermostable cellobiohydrolase from Chaetomium thermophilum by site-directed mutagenesis (2018), Int. J. Biol. Macromol., 116, 691-697 .
[Wahab 2019] Wahab, A.F.F.A.; Abdul Karim, N.A.; Ling, J.G.; Hasan, N.S.; Yong, H.Y.; Bharudin, I.; Kamaruddin, S.; Abu Bakar, F.D.; Murad, A.M.A. Functional characterisation of cellobiohydrolase I (Cbh1) from Trichoderma virens UKM1 expressed in Aspergillus niger (2019), Protein Expr. Purif., 154, 52-61 .
[Haq 2018] Haq, I.U.; Tahir, S.F.; Aftab, M.N.; Akram, F.; Asad-Ur-Rehman, F.; Nawaz, A.; Mukhtar, H. Purification and characterization of a thermostable cellobiohydrolase from Thermotoga petrophila (2018), Protein Pept. Lett., 25, 1003-1014 .
[Xin 2015] Xin, D.; Ge, X.; Sun, Z.; Viikari, L.; Zhang, J. Competitive inhibition of cellobiohydrolase I by manno-oligosaccharides (2015), Enzyme Microb. Technol., 68, 62-68 .
[Momeni 2015] Momeni, M.; Ubhayasekera, W.; Sandgren, M.; Stahlberg, J.; Hansson, H. Structural insights into the inhibition of cellobiohydrolase Cel7A by xylo-oligosaccharides (2015), FEBS J., 282, 2167-2177 .